C2x-C2y:*-C1a:C2y+C2y-C2y+C2y
KEGG reaction class RC02053 (atom-type changes at the reaction centre, the different atoms and the matched atoms)

## Substrate-product pairs
  Cobalt-precorrin 8 / Cobalt-precorrin 7

## Reactions
  Cobalt-precorrin 7 + S-Adenosyl-L-methionine <=> Cobalt-precorrin 8 + S-Adenosyl-L-homocysteine (R07775)

## Pathways
  Porphyrin metabolism (rn00860)
  Metabolic pathways (rn01100)
  Biosynthesis of cofactors (rn01240)

## Orthologs
  precorrin-6B C5,15-methyltransferase / cobalt-precorrin-6B C5,C15-methyltransferase [EC:2.1.1.132 2.1.1.289 2.1.1.196] (K00595)
  cobalt-precorrin-7 (C5)-methyltransferase [EC:2.1.1.289] (K03399)
